Biosynthesis of dTTP
Chlorella Virus-Encoded Deoxyuridine Triphosphatases Exhibit Different Temperature Optima. Yuanzheng Zhang, et al. J Virol. 2005 Aug;79(15):9945-9953. PMC1181562, F7

Biosynthesis of dTTP. PBCV-1-encoded enzymes—dUTPase, dCMP deaminase, and thymidylate synthase—form the pathway for dTMP synthesis that is highlighted in the dashed-line box.
